Regulog: SAH_riboswitch - Pseudomonadaceae
Species: Pseudomonadaceae
Database: RegPrecise 3
Biological process: Methionine metabolism
Effector: S-adenosylhomocysteine
Regulator family: RF01057
Regulator type: RNA regulatory element
Genomes: Azotobacter vinelandii AvOP (1 genes); Pseudomonas aeruginosa PAO1 (3 genes); Pseudomonas fluorescens Pf-5 (2 genes); Pseudomonas syringae pv. tomato str. DC3000 (2 genes); Pseudomonas stutzeri A1501 (2 genes); Pseudomonas entomophila L48 (2 genes); Pseudomonas mendocina ymp (2 genes)

Regulated gene orthologs, most conserved first:
- ahcY (Adenosylhomocysteinase (EC 3.3.1.1)): 7 of 7 genomes (Avin_03570, PA0432, PFL_5798, PSPTO5068, PST_3935, PSEEN5037, Pmen_0449)
- metF (5,10-methylenetetrahydrofolate reductase (EC 1.5.1.20)): 6 of 7 genomes (PA0430, PFL_5799, PSPTO5069, PST_3936, PSEEN5038, Pmen_0448)
